SL1 (SL1 [nucleoplasm])
Signalling relations curated in SPIKE. Organism: Homo sapiens.
Generated from Reactome SL1__nucleoplasm_1

- Complex with members: TAF1A, TAF1B, TAF1C
- Member of: Acetylayed SL1:PhosUBF-1:rDNA promoter (complex); RNA Polymerase I promoter escape complex (complex)